Organism: Bos taurus
Type: enzyme
General function: Involved in calcium channel regulator activity

Associated metabolites:
D-Glutamic acid

Protein: GRM3 protein (gene GRM3, UniProt A6QNZ6, BMDBP02556)